SC 36602
Canis lupus familiaris, Comparative Toxicogenomics Database, MeSH C051827

Effects on cell and tissue processes:
- SC 36602 results in increased regulation of blood pressure, in Arteries (PMID 2457760)
- SC 36602 results in increased regulation of heart rate, in Heart (PMID 2457760)
